Complex: GluR1-cadherin-catenin complex
Organism: Rattus norvegicus
Source: CORUM 5.0

Subunits:
- Cdh2
- Ctnnb1
- Gria1